Cerebrovascular accident
Organism: Homo sapiens
Source: DisGeNet, disease

Members (55):
ABO, ACE, ALB, ANK2, APOA1, CASZ1, CDK6, CXCR3, EDN1, EDNRA, F2, F5, FGA, FOXF2, HDAC9, HTR4, ICAM1, IL1B, IL1RN, IL6, IRF1, ITGA2B, ITGAV, ITGB3, KCNK3, LPA, LRCH1, MMP12, MTHFR, NKX2-5, NOS2, PAOX, PDE3A, PDE4D, PITX2, PLA2G7, PLAT, PLAU, PRKAA2, PRPF8, PTGS2, RGS7, SH2B3, SH3PXD2A, SMOX, SOD1, TBX3, TGFB1, TNF, TSPAN2
UCP2, VKORC1, WNT2B, ZCCHC14, ZFHX3